Data on one enzyme class from the literature (BRENDA) (part 2 of 2)
Reaction: stearoyl-CoA + a sphingoid base = an N-(stearoyl)-sphingoid base + CoA
Natural substrates and products in Schizosaccharomyces pombe 972 / Schizosaccharomyces pombe ATCC 24843: fission-yeast-specific ceramides are dihydroceramides (DH-Cer). Schizosaccahromyces pombe lipid A (DH-Cer1) is a short-chain DH-Cer, while lipids B (DH-Cer2) and C (DH-Cer3) are long-chain DH-Cer [Flor-Parra 2021]; stearoyl-CoA + dihydrosphinganine -> N-(stearoyl)-dihydroceramide + CoA [Flor-Parra 2021]
Substrates and products in Mus musculus NMRI: D-erythro-sphinganine + stearoyl-CoA -> N-stearoyl-D-sphinganine + CoA [Merrill 1993]

Enzyme: EC 2.3.1.299: sphingoid base N-stearoyltransferase.
Protein in Schizosaccharomyces pombe 972 / Schizosaccharomyces pombe ATCC 24843: lac1 (O59735), lag1 (P78970) (lac1 (O59735): cf. EC 2.3.1.24; lag1 (P78970): cf. EC 2.3.1.24) [Flor-Parra 2021]
Protein in Mus musculus NMRI: studied in [Merrill 1993]

References:
[Merrill 1993] Merrill, A.H.; van Echten, G.; Wang, E.; Sandhoff, K. Fumonisin B1 inhibits sphingosine (sphinganine) N-acyltransferase and de novo sphingolipid biosynthesis in cultured neurons in situ (1993), J. Biol. Chem., 268, 27299-27306 .
[Flor-Parra 2021] Flor-Parra, I.; Sabido-Bozo, S.; Ikeda, A.; Hanaoka, K.; Aguilera-Romero, A.; Funato, K.; Muniz, M.; Lucena, R. The ceramide synthase subunit Lac1 regulates cell growth and size in fission yeast (2021), Int. J. Mol. Sci., 23, 303.